Caption: Schematic representation of hypothesis tested and proposed pathway for A1AR signaling in A2AKO mice.
Paper: Role of ω-hydroxylase in adenosine-mediated aortic response through MAP kinase using A2A-receptor knockout mice. Dovenia S. Ponnoth, et al. Am J Physiol Regul Integr Comp Physiol. 2012 Feb 15;302(4):R400-R408. PMC3293507, F9
Pathway figure: Schematic representation of hypothesis tested and proposed pathway for A1AR signaling in A2AKO mice
